Organism: Mus musculus

Ligands in cell-cell communication lists:
- Gly (made or released through Shmt1+Shmt2+Slc32a1): listed by NeuronChatDB; Neurotransmitter
- Glycine: listed by MEBOCOST; metabolite receptor
- Taurine: listed by MEBOCOST; metabolite receptor
- Zinc: listed by MEBOCOST; metabolite receptor

Receptor: Glra1
Protein name: Glycine receptor subunit alpha-1